One subsystem of iAPECO1_1312, a genome-scale metabolic model of Escherichia coli APEC O1: 384 reactions.

Boundary reactions, extracellular space, leaves the system: 3-(3-hydroxy-phenyl)propionate; 3 UMP; 4-Aminobutanoate; 4-Hydroxyphenylacetaldehyde; 5-Dehydro-D-gluconate; 5-Methylthio-D-ribose; L-alanine-D-glutamate; 2-Dehydro-3-deoxy-D-gluconate; N-Acetyl-D-galactosamine; N-Acetyl-D-galactosamine 1-phosphate; L-alanine-D-glutamate-meso-2,6-diaminoheptanedioate; N-Acetyl-D-glucosamine; 3,4-Dihydroxyphenylacetaldehyde; 3 AMP; 3 CMP; N-Acetyl-D-glucosamine 1-phosphate; N-Acetyl-D-mannosamine; Guanosine 3 phosphate; L-alanine-D-glutamate-meso-2,6-diaminoheptanedioate-D-alanine; 3-hydroxycinnamic acid; N-Acetylmuramate; L-alanine-L-glutamate; 3-Hydroxypropanoate; N-Acetylneuraminate; Acetate; 4-Amino-4-deoxy-L-arabinose modified core oligosaccharide lipid A; Acetoacetate; O-Acetyl-L-serine; Acetaldehyde; Adenine; Adenosine; Adenosylcobalamin; Beta-Alanine; Silver; Agmatine; 2-Oxoglutarate; (R)-Propane-1,2-diol; (S)-Propane-1,2-diol; 1,4-alpha-D-glucan; 1,5-Diaminopentane; 2',3'-Cyclic AMP; D-Alanine; 2',3'-Cyclic CMP; 2',3'-Cyclic GMP; Fe-enterobactin; Generic ferrioxamine-Fe-III; 2',3'-Cyclic UMP; Ferroxamine minus Fe(3); L-Alanine; Formate; D-Fructose; 2,3-diaminopropionate; Meso-2,6-Diaminoheptanedioate; Fructoselysine; D-Alanyl-D-alanine; D-Fructuronate; L-Fucose; D-Allose; Fumarate; Fusidic acid; Allantoin; D-Glucose 1-phosphate; Sn-Glycero-3-phosphocholine; Sn-Glycero-3-phosphoethanolamine; Glycerophosphoglycerol; Sn-Glycero-3-phospho-1-inositol; Glycerophosphoserine; D-Glucose 6-phosphate; L-Lyxose; D-Malate; D-Galactose; L-Malate; AMP; Maltose; Maltohexaose; Beta D-Galactose; Alpha-D-Galactose 1-phosphate; D-Galactarate; D-Galactonate; Maltopentaose; Maltotriose; L-Galactonate; N-Acetyl-D-glucosamine(anhydrous)N-Acetylmuramic acid; Galactitol; D-Galacturonate; D-Glucosamine; Maltotetraose; L-Arabinose; D-Glucosamine 6-phosphate; Gamma-butyrobetaine; D-Mannose; Arbutin; D-Mannose 6-phosphate; GDP; 2(alpha-D-Mannosyl)-D-glycerate; Aerobactin minus Fe3; Melibiose; D-Gluconate; D-Glucarate; Aerobactin; D-Glucuronate; D-Glucuronate 1-phosphate; L-Glutamine; L-Glutamate; Glycine; Methanol; D-Methionine; L-Methionine; L-methionine-R-sulfoxide; L-Methionine Sulfoxide; Minocycline; Myo-Inositol hexakisphosphate; D-Glyceraldehyde; Glycine betaine; Glycerol; S-Methyl-L-methionine; L-Arginine; D-Mannitol; (R)-Glycerate; Glycerol 2-phosphate; Glycerol 3-phosphate; Methanesulfonate; Glycolate; L-Ascorbate; GMP; Guanosine; Nitrous oxide; Oxidized glutathione; L-Asparagine; Reduced glutathione; Nicotinate; Arsenite; NMN; Nitric oxide; Nitrite; Nitrate; Novobiocin; (O16 antigen)x4 core oligosaccharide lipid A; Superoxide anion; Octadecanoate (n-C18:0); GTP; Guanine; Hydrogen; Hydrogen peroxide; Hydrogen sulfide; Hepta-acylated core oligosaccharide lipid A (E. coli); Hepta-acylated KDO(2)-lipid (A); Hexadecanoate (n-C16:0); Hexadecenoate (n-C16:1); Mercury charged 2.
Boundary reactions, extracellular space, leaves the system: Octadecenoate (n-C18:1); Octanoate (n-C8:0); Ornithine; Orotate; Phenylacetaldehyde; L-Histidine; L-Homoserine; L-Aspartate; Hexanoate (n-C6:0); Hypoxanthine; Phenethylamine; L-Phenylalanine; Protoheme; L-Idonate; L-Isoleucine; Biotin; IMP; Indole; Myo-Inositol; Inosine; Isethionic acid; (R)-Pantothenate; Propionate (n-C3:0); Propanal; Phenylpropanoate; Phosphonate; L-Proline; L-Prolinylglycine; KDO(2)-lipid IV(A); D-Lactate; Psicoselysine; Butyrate (n-C4:0); O-Phospho-L-serine; Putrescine; Pyridoxamine; L-Lactate; Lactose; L-Leucine; Pyridoxal; KDO(2)-lipid (A); Pyridoxine; Butanesulfonate; Pyruvate; Quinate; Cold adapted KDO(2)-lipid (A); Lipoate; L-Lysine; Alpha-D-Ribose 5-phosphate; Cobinamide; Rifampin; D-Ribose; L-tartrate; Taurine; Thiocyanate; Thiamin; L-Rhamnose; D-Sorbitol; D-Serine; L-Threonine; L-Threonine O-3-phosphate; L-Serine; Shikimate; Thymine; Thymidine; Trimethylamine; Trimethylamine N-oxide; Sulfur dioxide; Cadmium; Sulfite; Trehalose; L-Tryptophan; Cys Gly; Spermidine; Succinate; Thiosulfate; Choline; Tetradecanoate (n-C14:0); Tetradecenoate (n-C14:1); Sucrose; Sulfoacetate; D-tartrate; Tetracycline; N,N'-diacetylchitobiose; Tyramine; Citrate; L-Tyrosine; Phosphotyrosine; UDP-N-acetyl-D-glucosamine; UDP-N-acetyl-D-galactosamine; UDPglucose; Chloramphenicol; UDPgalactose; UDP-D-glucuronate; CMP; UMP; Uracil; Urea; Uridine; L-Valine; Xanthine; Core oligosaccharide lipid A; Xanthosine 5'-phosphate; Core oligosaccharide lipid A diphosphate; Xanthosine; D-Xylose; L-Xylulose; Coprogen; Coprogen unloaded (no Fe(III)); L-Carnitine; D-Carnitine; Cytosine; Cu+; Hydrogen cyanide; Cyanate; D-Cysteine; L-Cysteine; Cytidine; Deoxyadenosine; DAMP; Decanoate (n-C10:0); DCMP; Deoxycytidine; Dodecanoate (n-C12:0); DGMP; Deoxyguanosine; Dihydroxyacetone; DIMP C10H12N4O7P; Oxaloacetate; Deoxyinosine; Dimethyl sulfide; Dimethyl sulfoxide; Dopamine; Doxorubicin; DTMP; DUMP; Deoxyuridine; (enterobacterial common antigen)x4 core oligosaccharide lipid A; Phosphoethanolamine KDO(2)-lipid (A); Enterochelin; Ethanolamine; Ethanesulfonate; Ethanol; D-Fructose 6-phosphate; Formaldehyde; Fe(III)dicitrate; Ferric 2,3-dihydroxybenzoylserine; Fe(III)hydroxamate; Fe(III)hydoxamate, unloaded; Ferrichrome; Ferrichrome minus Fe(III).
Boundary reactions, extracellular space, leaves the system: 4-Hydroxyphenylacetate; 4-Aminobenzoate; Cis-Aconitate; Ferrioxamine-B; Tricarballylate; Trithionate; 4-Hydroxy-L-threonine; Ferrioxamine-E-fe; Ferrioxamine-E; Phosphoenolpyruvate; 2-3-dihydroxybenzoylserine trimer; Tetrathionate; Salmochelin-S4; D-Tagatose; Salmochelin-S2-Fe-III; L Cystine; 2-3-dihydroxybenzoylserine trimer-Fe-III; Deoxyribose; Ferrioxamine-B-fe; Salmochelin-S4-Fe-III; D-Glycerate 2-phosphate; Formamide; Membrane LPS mixture; Salmochelin-SX; 2-Aminoethylphosphonate; Isocitrate; O-antigen-x20-core-oligosaccharide-lipid-A; Residual-atoms-of-reaction-DMBZIDSYN; Ferrioxamine-G-fe; Undecaprenyl diphosphate galactose-rhamnose-mannose-abequose-acetyl; L-gulonate; Ferrioxamine-G; Salmochelin-S2; Diacetyl C4H6O2; N Ribosylnicotinamide; Aminoimidazole-riboside; 1-deoxy-D-xylulose; R R 2 3 Butanediol C4H10O2; 1,3-Propanediol; Ribitol; 3-Phospho-D-glycerate; Undecaprenyl diphosphate galactose-rhamnose-mannose-abequose; Cellobiose; Benzoate; D-Arabitol; Iron; KO-KDO-LIPID A; 3 Hydroxyphenylacetic acid; O6 antigen x4 core oligosaccharide lipid A; 3 Nitrotyramine; 6 Aminopenicillanic acid; 4 Hydroxyphenylacetic acid; Penicillin G; Phenylacetic acid; Salicin; D Galactosamine; Raffinose; D Arabinose.
Boundary reactions, extracellular space, both ways: D-Glucose; Magnesium; Manganese; Molybdate; Sodium; Ammonium; Nickel; O2; H+; H2O; Phosphate; Potassium; Calcium; Selenate; Cob(I)alamin; Selenite; Sulfate; Tungstate; Chloride; CO2; Co2+; Zinc; Copper; Fe2+; Iron (Fe3+).
Boundary reactions, extracellular space, closed by default: Chitobiose.

Subsystem: Extracellular exchange